A human signalling or metabolic network element (an asterisk marks a variant)

[Definition]
MC148 -| CXCR2

[Steps]
Step 1: MC148 (vCCL27) inhibits CXCR2.

[Perturbants]
* K22624 (MC148)  vCCL27; MOCV1 CC chemokine receptor antagonist

[Genes]
* CXCR2; C-X-C motif chemokine receptor 2 (GeneID 3579)

Name of this network: MOCV1 MC148 to CXCR2 signaling
KEGG network element N01240, Homo sapiens
Type: Pathogen

[Network maps]
* Cytokine-cytokine receptor interaction (viruses) (nt06150)

[Pathways]
* Viral protein interaction with cytokine and cytokine receptor (hsa04061)

[Diseases]
* Molluscum contagiosum (H01052)

[References]
* Damon I et al. Broad spectrum chemokine antagonistic activity of a human poxvirus chemokine homolog. Proc Natl Acad Sci U S A 95:6403-7 (1998) PMID:9600978
